# N1x-N2x:*-*:C1y+C8y-C1y+C2y; N4x-N2x:*-*:C8y+C8y-C2y+C5x
KEGG reaction class RC00023 (atom-type changes at the reaction centre, the different atoms and the matched atoms)

## Substrate-product pairs
- Dihydrobiopterin / Tetrahydrobiopterin

## Reactions
- Dihydrobiopterin + NADH + H+ <=> Tetrahydrobiopterin + NAD+ (R01793)
- Dihydrobiopterin + NADPH + H+ <=> Tetrahydrobiopterin + NADP+ (R01794)

## Pathways
- Folate biosynthesis (rn00790)
- Metabolic pathways (rn01100)

## Orthologs
- dihydropteridine reductase [EC:1.5.1.34] (K00357)
